Regulon: MalR3 regulon
Organism: Lactobacillus plantarum WCFS1
Source: RegPrecise 3
Regulator type: Transcription factor
Regulation mode: repressor
Size: 7 genes in 4 operons
Method: comparative genomics reconstruction; positions are relative to the first gene's start codon
Biological process: Maltose utilization; Maltodextrin utilization
Effector: Maltose
Regulator family: LacI
Regulator locus tag: lp_3531, lp_3625
Regulog: MalR3 - Lactobacillaceae

Regulated operons:
Operon nplT
  Site: TAATGTAATCGTTTACATAA at -34 (score 5.5)
  nplT (lp_2757): Neopullulanase (EC 3.2.1.135)
Operon malR3
  Sites: TAACGTAAACGTTTACAATA at -115 (score 5.8); TAAAGTAAACGTTTACACTT at -83 (score 5.5)
  malR3 (lp_3531): Predicted maltodextrin utilization transcriptional regulator MalR3, LacI family
Operon malT2-agl
  Sites: AAGTGTAAACGTTTACTTTA at -106 (score 5.5); TATTGTAAACGTTTACGTTA at -74 (score 5.8)
  malT2 (lp_3533): Predicted maltose/maltodextrin permease
  agl (lp_3534): Alpha-glucosidase (EC 3.2.1.20)
Operon nplT-malT2-malR3
  Site: TTAAGCAAACGTTTGCTTAA at -52 (score 6.3)
  nplT (lp_3627): Neopullulanase (EC 3.2.1.135)
  malT2 (lp_3626): Predicted maltose/maltodextrin permease
  malR3 (lp_3625): Predicted maltodextrin utilization transcriptional regulator MalR3, LacI family
